NtrC regulon
Methylobacillus flagellatus KT, RegPrecise 3

Biological process: Nitrogen assimilation
Effector: Phosphorylated NtrB, signal histidine kinase
Regulator family: Fis
Regulator locus tag: Mfla_2450
Regulog: NtrC - Various betaproteobacteria
Regulator type: Transcription factor
Regulation mode: activator (repressor)
Size: 6 genes in 2 operons
Method: comparative genomics reconstruction; positions are relative to the first gene's start codon

Regulated operons:
- glnA-ntrZ-ntrB-ntrC. Sites: AGCACCAATATGGTGCA at -189 (score 5.6); CGCAATATAGTGGTGCA at -158 (score 4.9). Genes: glnA (Mfla_2447): Glutamine synthetase type I (EC 6.3.1.2); ntrZ (Mfla_2448): Conserved hypothetical signal peptide protein; ntrB (Mfla_2449): Nitrogen regulation protein NR(II) (EC 2.7.3.-); ntrC (Mfla_2450): Nitrogen regulation protein NR(I), Fis family.
- glnK-amtB. Sites: TGCACATCATTGGTGCA at -206 (score 5.1); TGAACTATTTTGGTGCA at -188 (score 5.3). Genes: glnK (Mfla_0433): Nitrogen regulatory protein P-II; amtB (Mfla_0434): Ammonium transporter.
